D-alanine biosynthesis in Listeria monocytogenes serovar 1/2a (strain ATCC BAA-679 / EGD-e)

Class: Amino-acid biosynthesis

Sub-pathway: D-alanine from L-alanine
Step 1 of 1: Alanine racemase, gene alr (lmo0886), UniProt P0DJL8, EC 5.1.1.1
  L-alanine = D-alanine [RHEA:20249]
  Cofactors: pyridoxal 5'-phosphate
  Function: Catalyzes the interconversion of L-alanine and D-alanine. May also act on other amino acids.
  Evidence for the pathway: by sequence model
